2,2',4,6,6'-pentachlorobiphenyl
Rattus norvegicus, Comparative Toxicogenomics Database, MeSH C417207

2,2',4,6,6'-pentachlorobiphenyl results in decreased expression of protein:
- Ocln, Tjp1 (PMID 20299304)
